Folate Metabolism in Mycobacterium tuberculosis H37Rv
Subsystem of iEK1008, a genome-scale metabolic model of Mycobacterium tuberculosis H37Rv. It holds 20 reactions and 14 genes.

1. 4-amino-4-deoxychorismate synthase, EC 2.6.1.85
   Chorismate + L-Glutamine => 4-amino-4-deoxychorismate + L-Glutamate  (cytosol)
   Genes: trpG [Rv0013] and Rv1005c

2. 4-aminobenzoate synthase, EC 4.1.3.38
   4-amino-4-deoxychorismate => 4-Aminobenzoate + H+ + Pyruvate  (cytosol)
   Genes: Rv0812

3. Dihydropteroate synthase, EC 2.5.1.15
   4-Aminobenzoate + 6-hydroxymethyl-dihydropterin pyrophosphate => Dihydropteroate + Diphosphate  (cytosol)
   Genes: folP1 [Rv3608c] or folP2 [Rv1207]

4. Dihydrofolate synthase, EC 6.3.2.12, 6.3.2.17
   ATP + Dihydropteroate + L-Glutamate => ADP + 7,8-Dihydrofolate + H+ + Phosphate  (cytosol)
   Genes: folC [Rv2447c]

5. Dihydrofolate reductase, EC 1.5.1.3
   7,8-Dihydrofolate + H+ + NADPH <=> NADP+ + 5,6,7,8-Tetrahydrofolate  (cytosol)
   Genes: dfrA [Rv2763c]

6. Glycine Cleavage System, EC 1.4.4.2, 1.8.1.4, 2.1.2.10
   Glycine + NAD+ + 5,6,7,8-Tetrahydrofolate => CO2 + 5,10-Methylenetetrahydrofolate + NADH + Ammonium  (cytosol)
   Genes: gcvH [Rv1826]

7. Methylenetetrahydrofolate dehydrogenase (NADP), EC 1.5.1.5
   5,10-Methylenetetrahydrofolate + NADP+ <=> 5,10-Methenyltetrahydrofolate + NADPH  (cytosol)
   Genes: folD [Rv3356c]

8. Methenyltetrahydrofolate cyclohydrolase, EC 3.5.4.9, 1.5.1.15
   H2O + 5,10-Methenyltetrahydrofolate <=> 10-Formyltetrahydrofolate + H+  (cytosol)
   Genes: folD [Rv3356c]

9. Formyltetrahydrofolate deformylase, EC 3.5.1.10
   10-Formyltetrahydrofolate + H2O => Formate + H+ + 5,6,7,8-Tetrahydrofolate  (cytosol)
   Genes: purU [Rv2964]

10. TetrahydrofolateL glutamate gamma ligase  ADP forming, EC 6.3.2.17
   ATP + L-Glutamate + 5,6,7,8-Tetrahydrofolate <=> ADP + H+ + Phosphate + Tetrahydrofolyl Glu 2  (cytosol)
   Genes: folC [Rv2447c]

11. 5,10-methylenetetrahydrofolate reductase (NADH), EC 1.5.1.20
   2 H+ + 5,10-Methylenetetrahydrofolate + NADH => 5-Methyltetrahydrofolate + NAD+  (cytosol)

12. Dihydrofolate reductase, EC 1.5.1.3
   7,8-Dihydrofolate + H+ + NADPH => NADP+ + 5,6,7,8-Tetrahydrofolate  (cytosol)
   Genes: ribD [Rv2671]

13. Dihydropteroate synthase, EC 2.5.1.15
   2 Amino 4 hydroxy 6 hydroxymethyl 7 8 dihydropteridine diphosphate + 4-Aminobenzoate => Dihydropteroate + Diphosphate  (cytosol)
   Genes: folP1 [Rv3608c] or folP2 [Rv1207]

14. GTP cyclohydrolase I, EC 3.5.4.16
   GTP + H2O => 2-Amino-4-hydroxy-6-(erythro-1,2,3-trihydroxypropyl)dihydropteridine triphosphate + Formate + H+  (cytosol)
   Genes: folE [Rv3609c]

15. Dihydroneopterin triphosphate pyrophosphatase, EC 3.6.1.67
   2-Amino-4-hydroxy-6-(erythro-1,2,3-trihydroxypropyl)dihydropteridine triphosphate + H2O => Dihydroneopterin monophosphate + H+ + Diphosphate  (cytosol)

16. Dihydroneopterin monophosphate dephosphorylase, EC 3.6.1.-
   Dihydroneopterin monophosphate + H2O => Dihydroneopterin + Phosphate  (cytosol)

17. Dihydroneopterin aldolase
   Dihydroneopterin => 2 Amino 4 hydroxy 6 hydroxymethyl 7 8 dihydropteridine + Glycolaldehyde  (cytosol)
   Genes: folB [Rv3607c]

18. 2-amino-4-hydroxy-6-hydroxymethyldihydropteridine diphosphokinase
   2 Amino 4 hydroxy 6 hydroxymethyl 7 8 dihydropteridine + ATP => 2 Amino 4 hydroxy 6 hydroxymethyl 7 8 dihydropteridine diphosphate + AMP + H+  (cytosol)
   Genes: folK [Rv3606c]

19. Dihydroneopterin aldolase reversible, EC 4.1.2.25
   Dihydroneopterin => 6-hydroxymethyl dihydropterin + Glycolaldehyde  (cytosol)
   Genes: folB [Rv3607c]

20. 6-hydroxymethyl-dihydropterin pyrophosphokinase, EC 2.7.6.3
   6-hydroxymethyl dihydropterin + ATP => 6-hydroxymethyl-dihydropterin pyrophosphate + AMP + H+  (cytosol)
   Genes: folK [Rv3606c]

Genes: Rv0812, trpG, Rv1005c, dfrA, folC, folB, folP1, folP2, gcvH, ribD, purU, folE, folK, folD